Relations of Homo sapiens PLEKHH3 in Comparative Toxicogenomics Database, through Pathway Commons
This database curates links between chemicals and genes. Its gene-to-gene pairs are inferred by rule, often only because both genes are linked to the same chemical, so the cited papers may not show a direct effect.

PLEKHH3 has its expression controlled by TGFB1 [PMID 30165855].
PLEKHH3 is affected by 17beta-estradiol [PMID 30165855]; 2,3,7,8-tetrachlorodibenzodioxine [PMID 22574217]; FR900359 [PMID 37730182]; acrylamide [PMID 32763439]; aristolochic acid A [PMID 33212167]; benzo[e]pyrene [PMID 30157460]; cisplatin [PMID 27392435]; copper(II) sulfate [PMID 19549813]; formaldehyde [PMID 27905399]; fulvestrant [PMID 31601247]; irinotecan [PMID 15956246]; methapyrilene [PMID 30157460]; thapsigargin [PMID 22378314]; tunicamycin [PMID 22378314]; urethane [PMID 28818685]; valproic acid [PMID 29154799].